15-Demethylaclacinomycin T (cpd31279) in ModelSEED biochemistry

formula C29H33NO10, charge 0, mass 555.2104; SMILES CC[C@@]1(O)C[C@H](O[C@H]2C[C@H]([NH+](C)C)[C@H](O)[C@H](C)O2)c2c(cc3c(c2O)C(=O)c2c(O)cccc2C3=O)[C@H]1C(=O)[O-]; InChIKey HKQXZLWMWSFFJI-YTGURXTNSA-N

Synonyms: (1R,2R,4S)-2-ethyl-2,5,7-trihydroxy-6,11-dioxo-4-{[2,3,6-trideoxy-3-(dimethylazaniumyl)-alpha-L-lyxo-hexopyranosyl]oxy}-1,2,3,4,6,11-hexahydrotetracene-1-carboxylate; 15-demethoxyaclacinomycin T

KEGG C20689; MetaCyc CPD-15542; ChEBI 74354

Formed in:
- H2O + Aclacinomycin T <=> H+ + Methanol + 15-Demethylaclacinomycin T (rxn40316, EC 3.1.1.95)
Consumed in:
- O2 + H+ + Donor-H2 + 15-Demethylaclacinomycin T <=> H2O + CO2 + Acceptor + 10-decarboxymethylaclacinomycin T (rxn46616)
- O2 + 3 H+ + Donor-H2 + 15-Demethylaclacinomycin T <=> H2O + CO2 + Sulfur-Acceptors + 10-decarboxymethylaclacinomycin T (rxn52156)